Organism: Homo sapiens
EC: 1.6.5.-
Location: Cytoplasm; Mitochondrion outer membrane
General function: Involved in oxidoreductase activity
Specific function: Oxidoreductase, which may play a role in mediating a TP53/p53-dependent apoptosis response. Probable oxidoreductase that acts as a caspase-independent mitochondrial effector of apoptotic cell death. Binds to DNA in a sequence-independent manner. May contribute to genotoxin-induced growth arrest
Domains: Pyr_redox (PF00070), Pyr_redox_2 (PF07992)

Associated metabolites
FAD

Gene Ontology
Function: fad or fadh2 binding; adenyl nucleotide binding; binding; catalytic activity; nucleoside binding; purine nucleoside binding; oxidoreductase activity
Process: oxidation reduction; metabolic process

References
PMID 14702039, PMID 15489334, PMID 15164054, PMID 17974005, PMID 12135761, PMID 11980907, PMID 15273740, PMID 15958387

Protein: Apoptosis-inducing factor 2 (gene AIFM2, UniProt Q9BRQ8, HMDBP08261, locus 10q22.1); also called Apoptosis-inducing factor homologous mitochondrion-associated inducer of death, Apoptosis-inducing factor-like mitochondrion-associated inducer of death, p53-responsive gene 3 protein